Pathway figure: Calcium signaling in membrane repair
Paper: Calcium signaling in membrane repair. Xiping Cheng, et al. Semin Cell Dev Biol. ;45:24-31. PMC4681278, F2

Caption: ER Ca2+ depletion induces cytosolic entry of Ca2+ through the store-operated Ca2+ influx pathway, which is formed by the ER-localization stromal-interacting molecule 1 (STIM1) and the plasma membrane-localized Orai channels. Ca2+-mediated exchange between ER and mitochondria is dependent on the IP3R and the mitochondria Ca2+ uniporter (MCU). Ca2+ released through lysosomal TRPML1–3 channels and NAADP receptors may activate ER IP3R and RyRs to release more Ca2+.
